L-histidine biosynthesis in Clavibacter sepedonicus (Clavibacter michiganensis subsp. sepedonicus)

Class: Amino-acid biosynthesis

Sub-pathway: L-histidine from 5-phospho-alpha-D-ribose 1-diphosphate
Step 2 of 9: Phosphoribosyl-ATP pyrophosphatase, gene hisE (CMS2017), UniProt B0REU9, EC 3.6.1.31
  1-(5-phospho-beta-D-ribosyl)-ATP + H2O = 1-(5-phospho-beta-D-ribosyl)-5'-AMP + diphosphate + H(+) [RHEA:22828]
  Location: Cytoplasm
  Evidence for the pathway: by sequence model
Step 3 of 9: Phosphoribosyl-AMP cyclohydrolase, gene hisI (CMS2014), UniProt B0REU6, EC 3.5.4.19
  1-(5-phospho-beta-D-ribosyl)-5'-AMP + H2O = 1-(5-phospho-beta-D-ribosyl)-5-[(5-phospho-beta-D-ribosylamino)methylideneamino]imidazole-4-carboxamide [RHEA:20049]
  Cofactors: Mg(2+), Zn(2+)
  Location: Cytoplasm
  Function: Catalyzes the hydrolysis of the adenine ring of phosphoribosyl-AMP.
  Evidence for the pathway: by sequence model
Step 6 of 9: Imidazoleglycerol-phosphate dehydratase, gene hisB (CMS1216), UniProt B0RHB5, EC 4.2.1.19
  D-erythro-1-(imidazol-4-yl)glycerol 3-phosphate = 3-(imidazol-4-yl)-2-oxopropyl phosphate + H2O [RHEA:11040]
  Location: Cytoplasm
  Evidence for the pathway: by sequence model
